Ortholog: UDP-2-acetamido-3-amino-2,3-dideoxy-glucuronate N-acetyltransferase
KEGG ortholog K13018
Symbol: wbpD, wlbB
EC: 2.3.1.201

Reactions catalysed
- Acetyl-CoA + UDP-2-acetamido-3-amino-2,3-dideoxy-alpha-D-glucuronate <=> CoA + UDP-2,3-diacetamido-2,3-dideoxy-alpha-D-glucuronate (R10100)

Pathways
- O-Antigen nucleotide sugar biosynthesis (map00541)
- Metabolic pathways (map01100)
- Biosynthesis of nucleotide sugars (map01250)

Modules
- UDP-ManNAc3NAcA biosynthesis, UDP-GlcNAc => UDP-ManNAc3NAcA (M01035)

Functional classification
- Enzymes > 2. Transferases > 2.3  Acyltransferases > 2.3.1  Transferring groups other than aminoacyl groups > 2.3.1.201  UDP-2-acetamido-3-amino-2,3-dideoxy-glucuronate N-acetyltransferase

Genes in model organisms
- Pseudomonas aeruginosa PAO1: wbpD

Cross-references
- RN: R10100
- COG: COG0110

References
- Larkin A and Imperiali B. Biosynthesis of UDP-GlcNAc(3NAc)A by WbpB, WbpE, and WbpD: enzymes in the Wbp pathway responsible for O-antigen assembly in Pseudomonas aeruginosa PAO1. Biochemistry 48:5446-55 (2009) doi:10.1021/bi900186u
